Pathway: L-arginine degradation via ADI pathway
Organism: Halobacterium salinarum (strain ATCC 29341 / DSM 671 / R1)

Class: Amino-acid degradation

Sub-pathway: carbamoyl phosphate from L-arginine
Step 1 of 2: Arginine deiminase, gene arcA (OE_5208R), UniProt B0R9X5, EC 3.5.3.6
  L-arginine + H2O = L-citrulline + NH4(+) [RHEA:19597]
  Location: Cytoplasm
  Function: Involved in the arginine deiminase pathway of fermentative arginine utilization.
  Evidence for the pathway: experimental (PMID:8759859)
